Ligand: JNJ-46281222
Type: synthetic organic

Targets:
1. mGlu2 receptor [GRM2] (allosteric modulator, positive, selective; pKi 8.3; human; PMID 26589404)
2. mGlu2 receptor [GRM2] (allosteric modulator, positive, selective; pKd 8.8; human; PMID 26589404)